SynGO synapse annotation of Tamalin
Organism: Rattus norvegicus
Type: Gene Ontology causal activity model
Rationale: Fig.5 "The results indicated that tamalin mainly forms a complex with group 1 mGluRs in the brain" Fig. 6 Tamalin is enriched in PSD III fraction. Literal "We examined the postsynaptic membrane localization of tamalin and cytohesin-2 by immunoblotting of serially extracted synaptosomal membrane proteins (Fig. 6A). Both mGluR1a and PSD-95 were mostly concentrated at the PSD III fraction, whereas the presynaptic marker protein, synaptophysin, was deprived from synaptosome by detergent extraction. Both tamalin and cytohesin-2 were enriched up to the PSD II fraction but slightly and completely deprived from the PSD III fraction, respectively. The results indicated that both tamalin and cytohesin-2 are localized at postsynaptic membrane fractions and are relatively tightly and loosely associated with postsynaptic membranes, respectively." 20/9/2017 Pim - Authors implie that mGlur1a is predominantly localized to the postsynaptic membrane and can be considered a marker of the PSD membrane. Literal: "mGluR1a is mostly localized at the postsynaptic membrane in neuronal cells (Martin et al., 1992)." For this reason I have added PPI to the evidence section.. Experimental description: Preparation of PSD fractions were done using rat brain extract Literal form M&M: "Adult rat whole brains were homogenized and fractionated into cytosols and P1 and P2 membrane fractions"Postsynaptic membrane fractions were extracted from synaptosomes with Triton X-100 once (PSD I) or twice (PSD II) or with Triton X-100 followed by sarkosyl (PSD III) as described (Cho et al., 1992)." - Overexpressed tamalin was os rat species. Literal; "Four independent clones encoding the full-length tamalin were isolated from 5 × 105 phage clones of a rat forebrain cDNA library"

Annotated activities:
1. activity of Tamalin [PMID 11850456]
   occurs in: postsynaptic density (part of glutamatergic synapse (part of brain)) [PMID 11850456]

Gene products: Tamalin